Relations of Homo sapiens PROS2P in Comparative Toxicogenomics Database, through Pathway Commons

PROS2P is affected by bisphenol A [PMID 29275510].